Reaction: streptomycin-6-phosphate phosphohydrolase
KEGG reaction R02228

Equation
Streptomycin 6-phosphate + H2O <=> Streptomycin + Orthophosphate

Compounds
H2O (C00001, H2O)
Orthophosphate (C00009, H3PO4)
Streptomycin (C00413, C21H39N7O12)
Streptomycin 6-phosphate (C01138, C21H40N7O15P)

Substrate-product pairs
Streptomycin / Streptomycin 6-phosphate (RC00078)

Pathways
Streptomycin biosynthesis (map00521)
Metabolic pathways (map01100)
Biosynthesis of secondary metabolites (map01110)

Enzymes
streptomycin-6-phosphatase (EC 3.1.3.39)

Orthologs
streptomycin-6-phosphatase (strK, K04342)

Cross-references
RHEA: 10691
